Organism: Homo sapiens

Regulation collected from pathway and interaction resources:
- CEP135 (Centrosomal protein of 135 kDa) activates [this gene product] [IntAct, SIGNOR, Wang; PMID 20531387, 23511974]
- AURKA (Aurora kinase A) acts on [this gene product] [PhosphoSite, iPTMnet; PMID 26997271]
- PLK2 (Serine/threonine-protein kinase PLK2) activates [this gene product] [PhosphoSite, Reactome, SIGNOR, dbPTM, iPTMnet; PMID 20531387]
- PLK4 (Serine/threonine-protein kinase PLK4) activates [this gene product] [PhosphoSite, SIGNOR, Wang, dbPTM, iPTMnet; PMID 20531387]
- Signalling regulators without a cited paper, each inhibits [this gene product]: DCN, FMOD, FRZB, FSTL1, INHBA, LEFTY1, LTBP1, SFRP1 [KEGG]
- Signalling regulators without a cited paper, each activates [this gene product]: LRRC32 [KEGG]
- ASCL1 (Achaete-scute homolog 1) induces transcription of [this gene product] [Pavlidis2021; PMID 25753651]
- hsa-miR-15a-5p targets the mRNA of [this gene product] [miRecords; PMID 18362358]
- hsa-miR-16 targets the mRNA of [this gene product] [miRecords; PMID 18362358]
- Phosphorylation at Ser467 by AURKA [PhosphoSite]
- Phosphorylation at Ser589 by PLK2 [PhosphoSite, Reactome, SIGNOR, dbPTM; PMID 20531387]
- Phosphorylation at Ser595 by PLK2 [PhosphoSite, Reactome, SIGNOR, dbPTM; PMID 20531387]; PLK4 [PhosphoSite, Reactome, SIGNOR, dbPTM; PMID 20531387]
- Binding partners, no direction known: ATN1 [HPRD, SPIKE; PMID 16713569]; CEP152 [DIP, Wang; PMID 20852615]; CIC [HPRD, Lit-BM-17, SPIKE; PMID 16713569]; CLASP1 [HINT, Wang; PMID 26496610, 35271311]; [this gene product] [DIP, IntAct; PMID 24076405]; CREB1 [KEGG]; EPAS1 [KEGG]; EPB41 [HPRD, Lit-BM-17, SPIKE; PMID 11003675, 16713569]; GFI1B [HPRD, Lit-BM-17, SPIKE; PMID 16713569]; HLF [KEGG]; JUN [KEGG]; LAG3 [HPRD, InnateDB, SPIKE; PMID 11592063, 16713569]; NFKB1 [KEGG]; NR1H3 [KEGG]; SMAD2 [KEGG]; STAT5A [HPRD, SPIKE; PMID 12198240, 16713569]; STAT5B [HPRD, SPIKE; PMID 12198240, 16713569]; STIL [DIP, IntAct, Lit-BM-17; PMID 24076405, 22020124, 26638075]; TUBG1 [HPRD, SPIKE, Wang; PMID 11003675, 16713569]; YWHAG [HINT, HPRD, IntAct, Lit-BM-17, SPIKE, Wang; PMID 16516142, 35271311, 20936779, 26638075]; YWHAZ [HINT, HPRD, SPIKE; PMID 35271311, 16516142, 20936779]

Intercellular roles and location: intracellular
NetPath pathways: Prolactin

Target: CPAP
Identifier: Q9HC77
Protein name: Centrosomal P4.1-associated protein